2-acetamido-3-[(4-hydroxy-1-oxononan-3-yl)sulfanyl]propanoate (cpd31788) in ModelSEED biochemistry

formula C14H24NO5S, charge -1, mass 318.407; SMILES CCCCCC(O)C(CC=O)SC[C@H](NC(C)=O)C(=O)[O-]; InChIKey RMPMZCPVBQOHTK-HIFPTAJRSA-M

Synonyms: 4-hydroxy-2-nonenal-N-acetyl-L-cysteine; 4-hydroxy-2-nonenal-mercapturate

MetaCyc CPD-14707

Formed in:
- Acetyl-CoA + 4-hydroxy-2-nonenal-[L-Cys] conjugate <=> CoA + H+ + 2-acetamido-3-[(4-hydroxy-1-oxononan-3-yl)sulfanyl]propanoate (rxn42224, EC 2.3.1.80)
Consumed in:
- H2O + 2-acetamido-3-[(4-hydroxy-1-oxononan-3-yl)sulfanyl]propanoate <=> Acetate + 4-hydroxy-2-nonenal-[L-Cys] conjugate (rxn48010)